Possible Homo sapiens genes, matched automatically to the figure's text: PFKP, PKM, TIGAR, ZBTB7A, SCO2, BCL2, FAS
Possible Mus musculus genes, matched automatically to the figure's text: Pfkp, Pkm, Tigar, Zbtb7a, Sco2, Bcl2, Fas

Caption: LRF/ZBTB7A’s silencing compromises Warburg effect and induces apoptosis in cancer cells. The inhibition of aerobic glycolysis and concomitant activation of oxidative phosphorylation (OXPHOS) is promoted by the LRF/ZBTB7A’s silencing and the subsequent activation of the expression and phosphorylation of p53, leading thus to compromised Warburg effect in cancer cells. Furthermore, LRF/ZBTB7A’s silencing induces apoptosis in cancer cell lines by mediating both known apoptotic pathways (intrinsic and extrinsic) as well as their cross-talk. That is, upon LRF/ZBTB7A’s silencing and the subsequent activation of p53, the pro-apoptotic Bcl-2 family proteins as well as AIF are activated and promote cytochrome c release from mitochondria and subsequent activation of caspase-9 and caspase-3 (intrinsic apoptotic pathway). Meanwhile, LRF/ZBTB7A’s silencing promotes the expression of the Fas receptor (death receptor), leading to the activation of the downstream caspase-10 and caspase-8 and leading thus to activation of the extrinsic apoptotic pathway. In addition, caspace-8 further enhances the activation of Bcl2 family members, as well as the activation of caspase-9 and caspase-3 supporting the hypothesis that LRF/ZBTB7A, besides affecting both apoptotic pathways, potentially mediates the cross-talk between the intrinsic and extrinsic apoptotic pathways in cancer cells (in red color are cellular processes inhibited and in green color are cellular processes activated by LRF/ZBTB7A silencing). Abbreviations: AIF, apoptosis inducing factor; FasR, Fas receptor; G6PDH, glucose-6-phosphate dehydrogenase; OXPHOS, oxidative phosphorylation; PPP, pentose phosphate pathway; SCO2, cytochrome c oxidase 2; TIGAR, TP53-induced glycolysis and apoptosis regulator
Paper: The multi-faceted functioning portrait of LRF/ZBTB7A. Caterina Constantinou, et al. Hum Genomics. 2019;13:66. PMC6905007, F2
Pathway figure: LRF/ZBTB7A’s silencing compromises Warburg effect and induces apoptosis in cancer cells
